EIF2S3 (Homo sapiens): relations recorded in Comparative Toxicogenomics Database
This database curates links between chemicals and genes. Its gene-to-gene pairs are inferred by rule, often only because both genes are linked to the same chemical, so the cited papers may not show a direct effect.

EIF2S3 has its state changed by OGA.
EIF2S3 is affected by (-)-epigallocatechin 3-gallate [PMID 22079256]; 17beta-estradiol [PMID 17404688]; 17beta-hydroxy-17-methylestra-4,9,11-trien-3-one [PMID 17220478]; 2-amino-14,16-dimethyloctadecan-3-ol [PMID 32044396]; Bisphenol B [PMID 34186270]; Resveratrol [PMID 23557933]; aflatoxin B1 [PMID 27153756, 30157460]; all-trans-retinoic acid [PMID 15498508, 16054129, 33167477]; benzatropine [PMID 34122009]; bortezomib [PMID 20977926]; cadmium dichloride [PMID 23741332, 26472689]; calcitriol [PMID 16847355]; clozapine [PMID 34122009]; enzyme inhibitor [PMID 23301498]; formaldehyde [PMID 23649840]; ivermectin [PMID 32959892]; methyl methanesulfonate [PMID 23649840]; potassium chromate [PMID 22079256]; progesterone [PMID 17404688]; ribonucleotide; sodium arsenite [PMID 30528433]; sunitinib [PMID 31533062]; tamibarotene [PMID 15498508]; theophylline [PMID 16083514].
EIF2S3 is in a complex with NDRG1.